# (Gal)1 (Glc)1 (L6dgalOct-3,7-diulopA4NGc)1 (Cer)1
KEGG glycan G08277

## Properties
Mass: 597.5 (Cer)
Composition: (Gal)1 (Glc)1 (L6dgalOct-3,7-diulopA4NGc)1 (Cer)1

## Cross-references
CCSD
:
13284
